Automatic matches of the figure's words to Homo sapiens gene names (unchecked): LBP, CD14, TLR4

Caption: The binding mechanism of LPS for TLR4 activation. A series of events takes place prior to LPS recognition by the TLR4-MD2 complex. (1) LBP extracts LPS from the bacterial membrane and (2) transfers it to membrane anchored CD14, where it binds to the hydrophobic pocket located at the N terminus and forms a monomeric complex. (3) CD14 facilitates LPS transfer to the TLR4-MD2 complex where it initiated the intracellular pathway.
Paper: TLR4-Targeting Therapeutics: Structural Basis and Computer-Aided Drug Discovery Approaches. Qurat ul Ain, et al. Molecules. 2020 Feb;25(3):627. PMC7037830, F3
Pathway figure: Binding mechanism of LPS for TLR4 activation
